Regulog: DasR - Frankineae/Propionibacterineae/Pseudonocardiaceae
Species: Frankineae/Propionibacterineae/Pseudonocardiaceae
Database: RegPrecise 3
Biological process: N-acetylglucosamine utilization
Effector: Glucosamine-6-phosphate
Regulator family: GntR/Others
Regulator type: Transcription factor
Regulation mode: repressor
Genomes: Nocardioides sp. JS614 (1 genes); Propionibacterium acnes KPA171202 (4 genes); Acidothermus cellulolyticus 11B (14 genes); Saccharopolyspora erythraea NRRL 2338 (18 genes); Actinosynnema mirum DSM 43827 (25 genes); Saccharomonospora viridis DSM 43017 (9 genes); Nakamurella multipartita DSM 44233 (5 genes)
Most common sites: GCTGGTCTAGACCTAT, AGTGGTCCATACCACC, AGTTGTCTGGACCACT, GGTGGTATGGACCACT, ATTGGTCTTGACCTAT, ATTGGTCTAGGCCAAT

Regulated gene orthologs, most conserved first:
- nagE (PTS system, N-acetylglucosamine-specific IIB component (EC 2.7.1.69) / PTS system, N-acetylglucosamine-specific IIC component (EC 2.7.1.69)): 5 of 7 genomes (PPA0675, SACE_2059, Amir_5260, Svir_15380, Namu_0958)
- dasR (Transcriptional regulator of N-Acetylglucosamine utilization, GntR family): 5 of 7 genomes (PPA0676, Acel_0551, Amir_0404, Svir_34690, Namu_0953)
- nagA (N-acetylglucosamine-6-phosphate deacetylase (EC 3.5.1.25)): 5 of 7 genomes (Acel_0557, SACE_7184, Amir_6924, Svir_38290, Namu_0961)
- nagF (PTS system N-acetylglucosamine-specific EIIB component): 4 of 7 genomes (PPA0678, SACE_2061, Amir_5258, Svir_15400)
- nagB2 (Glucosamine-6-phosphate deaminase [isomerizing], alternative (EC 3.5.99.6)): 4 of 7 genomes (Acel_0556, SACE_0498, Amir_0400, Svir_34700)
- hex (Beta-hexosaminidase (EC 3.2.1.52)): 3 of 7 genomes (Acel_0128, SACE_3851, Amir_0449)
- chiA (Chitinase A precursor (EC 3.2.1.14)): 3 of 7 genomes (Acel_1458, SACE_5394, Amir_1220)
- dasR2 (Transcriptional regulator of N-Acetylglucosamine utilization, GntR family): 3 of 7 genomes (SACE_2060, Amir_5259, Svir_15390)
- ptsH (Phosphotransferase system, phosphocarrier protein HPr): 3 of 7 genomes (SACE_2058, Amir_5261, Svir_15370)
- nagG (PTS system N-acetylglucosamine-specific EIIA component): 3 of 7 genomes (SACE_2062, Amir_5257, Svir_15410)
- chiB (Chitinase (EC 3.2.1.14)): 2 of 7 genomes (Acel_0603, SACE_2232)
- nagK (N-acetylglucosamine kinase of eukaryotic type (EC 2.7.1.59)): 2 of 7 genomes (Acel_1854, Svir_34710)
- dasA (sugar transporter sugar binding protein): 2 of 7 genomes (Acel_0552, Amir_0403)
- dasB (sugar transporter integral membrane protein): 2 of 7 genomes (Acel_0553, Amir_0402)
- dasC (sugar transporter inner membrane protein): 2 of 7 genomes (Acel_0554, Amir_0401)
- chi (Chitinase (EC 3.2.1.14)): 2 of 7 genomes (Acel_2033, SACE_1076)
- chiC (Chitinase (EC 3.2.1.14)): 2 of 7 genomes (SACE_6558, Amir_6206)
- chb (Chitin binding protein): 2 of 7 genomes (SACE_0110, Amir_5107)
- glmS (Glucosamine--fructose-6-phosphate aminotransferase [isomerizing] (EC 2.6.1.16)): 2 of 7 genomes (SACE_6768, Amir_6558)
- nagK2 (Predicted N-acetylglucosamine kinase, glucokinase-like (EC 2.7.1.59)): 2 of 7 genomes (SACE_7183, Amir_6923)
- ptsI (Phosphoenolpyruvate-protein phosphotransferase of PTS system (EC 2.7.3.9)): 1 of 7 genomes (SACE_7368)
- nagT (N-Acetyl-D-glucosamine ABC transport system, sugar-binding protein): 1 of 7 genomes (Amir_0446)
- nagU (N-Acetyl-D-glucosamine ABC transport system, permease protein 1): 1 of 7 genomes (Amir_0447)
- nagV (N-Acetyl-D-glucosamine ABC transport system, permease protein 2): 1 of 7 genomes (Amir_0448)
- glcI (Glucan endo-1,3-beta-glucosidase): 1 of 7 genomes (Amir_4031)
- COG3179 (Predicted chitinase): 1 of 7 genomes (Amir_5336)
- nagB (Glucosamine-6-phosphate deaminase (EC 3.5.99.6)): 1 of 7 genomes (Namu_0960)
